Trans-cinnamate biosynthesis in Taxus chinensis (Chinese yew) (Taxus wallichiana var. chinensis)

Class: Phenylpropanoid metabolism

Sub-pathway: trans-cinnamate from L-phenylalanine
Step 1 of 1: Phenylalanine aminomutase (L-beta-phenylalanine forming), gene PAM, UniProt Q68G84, EC 5.4.3.10, 4.3.1.24
  L-phenylalanine => (3R)-beta-phenylalanine [RHEA:34395] PMID:15878763, PMID:22113970, PMID:37897038, PMID:38271490
  L-phenylalanine => (E)-cinnamate + NH4(+) [RHEA:21384]
  Location: Cytoplasm
  Evidence for the pathway: by similarity
